Complex: DHX9-ADAR-vigilin-DNA-PK-Ku antigen complex
Species: Homo sapiens
Database: CORUM
Description: Vigilin and DDP1 bind specifically to Inosine-containing RNAs.
Functions: RNA binding; nucleus; DNA topological change; chromosome segregation; mRNA modification; chromosome organization
Cell line: HEK293T cells
Purification: anti tag coimmunoprecipitation
Reference: PMID 15723802

Subunits (6):
- HDLBP (high density lipoprotein binding protein): Vigilin
- DHX9 (DExH-box helicase 9): ATP-dependent RNA helicase A
- PRKDC (protein kinase, DNA-activated, catalytic subunit): DNA-dependent protein kinase catalytic subunit
- XRCC5 (X-ray repair cross complementing 5): X-ray repair cross-complementing protein 5
- XRCC6 (X-ray repair cross complementing 6): X-ray repair cross-complementing protein 6
- ADAR (adenosine deaminase RNA specific): Double-stranded RNA-specific adenosine deaminase
